Coenzyme A biosynthesis in Salmonella paratyphi C (strain RKS4594)

Class: Cofactor biosynthesis

Sub-pathway: CoA from (R)-pantothenate
Step 1 of 5: Pantothenate kinase, gene coaA (SPC_3976), UniProt C0Q2Q8, EC 2.7.1.33
  (R)-pantothenate + ATP = (R)-4'-phosphopantothenate + ADP + H(+) [RHEA:16373]
  Location: Cytoplasm
  Evidence for the pathway: by sequence model
Step 4 of 5: Phosphopantetheine adenylyltransferase, gene coaD (SPC_3807), UniProt C0Q1W7, EC 2.7.7.3
  (R)-4'-phosphopantetheine + ATP + H(+) = 3'-dephospho-CoA + diphosphate [RHEA:19801]
  Cofactors: Mg(2+)
  Location: Cytoplasm
  Evidence for the pathway: by sequence model
